Organism: Homo sapiens

Ligands in cell-cell communication lists:
- MELTF (Melanotransferrin): listed by ICELLNET v2, connectomeDB2020; plasma membrane ligand; PMID 15936756
- MTf: listed by LRdb; PMID 15936756

Receptor: PLG
Protein name: Plasminogen